EC 4.4.1.5, lactoylglutathione lyase (SABIO-RK enzyme)
Other names: (R)-S-lactoylglutathione methylglyoxal-lyase (isomerizing; glutathione-forming); methylglyoxalase; aldoketomutase; ketone-aldehyde mutase; glyoxylase I; (R)-S-lactoylglutathione methylglyoxal-lyase (isomerizing)
Class: Lyases > Carbon-sulfur lyases > Carbon-sulfur lyases

Reactions measured:
- (R)-S-Lactoylglutathione <-> Reduced glutathione + Methylglyoxal
- Reduced glutathione + Phenylglyoxal <-> S-Mandelylglutathione
- Glutathione-methylglyoxal hemithioacetal <-> (R)-S-Lactoylglutathione
- Glutathione isopropyl ester-methylglyoxal hemithioacetal <-> S-Lactoylglutathionyl isopropyl ester
- N1-Glutathionylspermidine-methylglyoxal hemithioacetal <-> S-Lactoylglutathionylspermidine
- Glutathione ethyl ester-methylglyoxal hemithioacetal <-> S-Lactoylglutathionyl ethyl ester
- Trypanothione-methylglyoxal hemithioacetal <-> (R)-S-Lactoyltrypanothione
- Reduced glutathione + 4-Phenylphenylglyoxal <-> 4-Phenyl-S-mandelylglutathione
- Homoglutathione-phenylglyoxal hemithioacetal <-> S-Mandelylhomoglutathione
- Reduced glutathione + p-Chlorophenylglyoxal <-> p-Chloro-S-mandelylglutathione
- Glutathione-phenylglyoxal hemithioacetal <-> S-Mandelylglutathione
- Glutathione-phenylglyoxal hemithioacetal <-> (R)-S-Mandeloylglutathione
- Homoglutathione-methylglyoxal hemithioacetal <-> (R)-S-Lactoylhomoglutathione
- Reduced glutathione + 2,4,6-Trimethylphenylglyoxal <-> 2,4,6-Trimethyl-S-mandelylglutathione
- Glutamylcysteine-phenylglyoxal hemithioacetal <-> S-Mandelylglutamylcysteine
- Glutamylcysteine-methylglyoxal hemithioacetal <-> S-Lactoyl-glutamylcysteine
- Glutathionylspermidine-phenylglyoxal hemithioacetal <-> S-Mandelylglutathionylspermidine
- Trypanothione-phenylglyoxal hemithioacetal <-> (R)-S-Mandelyltrypanothione
- Reduced glutathione + 2,4-Dimethylphenylglyoxal <-> 2,4-Dimethyl-S-mandelylglutathione
- Reduced glutathione + 3-Methoxyphenylglyoxal <-> 3-Methoxy-S-mandelylglutathione
- Reduced glutathione + 4-Methoxyphenylglyoxal <-> 4-Methoxy-S-mandelylglutathione
- Reduced glutathione + 4-Methylphenylglyoxal <-> 4-Methyl-S-mandelylglutathione
- Reduced glutathione + 4-Bromophenylglyoxal <-> 4-Bromo-S-mandelylglutathione
- Reduced glutathione + p-Hydroxyphenylglyoxal <-> p-Hydroxy-S-mandelylglutathione
- Reduced glutathione + Kethoxal <-> 3-Ethoxy-2-hydroxybutanoylglutathione